Organism: Homo sapiens

Regulation collected from pathway and interaction resources:
AR (Androgen receptor) regulates transcription of [this gene product] [HTRIdb; PMID 20610535]
FOXP3 (Forkhead box protein P3) regulates transcription of [this gene product] [HTRIdb; PMID 20554955]

Intercellular roles and location: intracellular

Target: IRX5
Identifier: P78411
Protein name: Iroquois-class homeodomain protein IRX-5